Reaction: CO2 + harderoheme III + 2 H2O = H(+) + Fe-coproporphyrin III + H2O2
Mass and charge balanced.

The same reaction in each source database:
- KEGG: Fe-coproporphyrin III + Hydrogen peroxide <=> Harderoheme III + CO2 + 2 H2O
- MetaCyc: Fe-coproporphyrin III + hydrogen peroxide + H+ => harderoheme III + CO2 + 2 H2O
- Rhea: Fe-coproporphyrin III + H2O2 + H(+) = harderoheme III + CO2 + 2 H2O
- ModelSEED: H2O2 + H+ + Fe-coproporphyrin III = 2 H2O + CO2 + harderoheme III

Names: hydrogen peroxide-dependent heme synthase
EC numbers: 1.3.98.5 (hydrogen peroxide-dependent heme synthase)
Source identifiers: KEGG R12454, MetaCyc RXN-19755, Rhea 57940, ModelSEED rxn40878
MetaNetX MNXR171010
